Complex: ACVR2B-MSTN-TGFBR1 complex
Organism: Mammalia
Source: CORUM 5.0

Subunits:
ACVR2B
MSTN
TGFBR1